MNXR205953: reaction in the MetaNetX namespace

Reaction: Levanbiose (MNXM12101) + beta-D-fructose (MNXM1364098) = Levantriose (MNXM1560662) + H2O (WATER)
Mass and charge balanced.
Compounds:
- Levanbiose (MNXM12101; chebi:6435), C12H22O11, charge 0, SMILES OC[C@H]1O[C@@](CO)(OC[C@H]2O[C@](O)(CO)[C@@H](O)[C@@H]2O)[C@@H](O)[C@@H]1O
- beta-D-fructose (MNXM1364098; chebi:28645), C6H12O6, charge 0, SMILES OC[C@H]1O[C@](O)(CO)[C@@H](O)[C@@H]1O
- Levantriose (MNXM1560662; vmhM:levanttr), C18H32O16, charge 0, SMILES O=C(CO)[C@@H](O)[C@H](O)[C@H](O)CO[C@]1(CO)O[C@H](CO[C@]2(CO)O[C@H](CO)[C@@H](O)[C@@H]2O)[C@@H](O)[C@@H]1O
- H2O (WATER; mnx:WATER), H2O, charge 0, SMILES [H]O[H]

The same reaction in each source database:
- VMH LEVANASE_3e: Water + Levantriose => D-Fructose + Levanbiose
- VMH LEVANASE_3epp: Water + Levantriose => D-Fructose + Levanbiose
